SynGO synapse annotation of Nrgn
GO-CAM causal activity model. Organism: Rattus norvegicus.
Rationale: Fig.6: "Ultrastructural organization of Ng in dendritic spines" - "Interestingly, Ng localization at the extrasynaptic membrane (within the spine) reveals a non-uniform distribution, in which there is a minimal concentration midway between the PSD edge and the furthest tangential point (Supplementary Figure 6C), an area within the spine that is well characterized as the endocytic zone (Blanpied et al, 2002; Racz et al, 2004; Lu et al, 2007)." Since localization to endocytic zone is suggested but not shown, I have not used this term.. Experimental description: - Species of tissues used is not stated in the paper. It is derived from the species of the used shRNA constructs: "Five different unique 19-nucleotide sequences targeting rat Ng were designed and pSuper RNAi system, ..."
Gene products: Nrgn

Annotated activities:
1. activity of Nrgn [PMID 19713936]
   occurs in: postsynaptic membrane (part of glutamatergic synapse (part of hippocampal formation)) [PMID 19713936]